Relations of Homo sapiens CSN2 in Comparative Toxicogenomics Database, through Pathway Commons

CSN2 is affected by Rosiglitazone [PMID 16806087]; benzo[a]pyrene [PMID 27901495]; linalool [PMID 19922762].